Pathway figure: CARD14/CARMA2 variants in keratinocytes
Paper: CARD14/CARMA2 Signaling and its Role in Inflammatory Skin Disorders. Tiziana Zotti, et al. Front Immunol. 2018;9:2167. PMC6168666, F3
Candidate Homo sapiens genes, from OCR of the figure and alias matching: ULK2, TRAF2, DEPDC7, RNF7, BCL10, MALT1, TRAF6

Caption: Schematic overview of intracellular pathways involving CARD14/CARMA2 variants in keratinocytes. In the skin, CARMA2-mediated signals are prompted by intracellular organelles, such as endoplasmic reticulum, and by surface receptors, such as Toll-Like Receptors (TLRs) and IL17-Receptor (IL17R) in response to Pathogen Associated Membrane Patterns (PAMPs) and IL17, respectively. While CARMA2cl would act as a natural negative regulator, CARMA2sh and CARMA2fl variants interact with BCL10 and MALT1, thereby forming CBM complex. In turn, CBM triggers a canonical NEMO-dependent NF-κB-activation pathway, mediated by the IκB Kinase complex (IKK complex), which leads to expression of target genes in the nucleus, such as keratins, antimicrobial compounds and inflammatory mediators. Negative and positive regulators of CARMA2sh identified so far are also reported in the figure.
